# Myo3b (myosin IIIB)

Organism: Mus musculus
Source: PhosphoSitePlus regulatory sites

Modified sites with a known effect (5):
- S171 phosphorylation: GVSAQLTsTRLRRNT | domain Pkinase | function: enzymatic activity, induced | PMID 21895655
- T178 phosphorylation: STRLRRNtSVGTPFW | domain Pkinase | function: enzymatic activity, induced | PMID 21895655
- S887 phosphorylation: KITASSRsLPPHFSA | domain Myosin_head | function: enzymatic activity, induced | PMID 21895655
- T918 phosphorylation: TTNMKRQtMASYFRY | domain Myosin_head | function: enzymatic activity, induced | PMID 21895655
- T1246 phosphorylation: YYNQLNGtLEYQGSQ | function: enzymatic activity, induced | PMID 21895655

Protein type: Actin-binding; EC 2.7.11.1; KINASE; Kinase, protein; Motor; Protein kinase, STE; Protein kinase, Ser/Thr (non-receptor)
UniProt: Q1EG27
